Organism: Rhodococcus erythropolis PR4
Source: RegPrecise 3
Regulator type: Transcription factor
Size: 1 genes in 1 operons
Method: comparative genomics reconstruction; positions are relative to the first gene's start codon

Regulated operons:
- pcaC. Site: AGATTGGCCCAT-(12)-GGATTGAACCAT at -69 (score 9.1). Genes: pcaC (RER_05320): 4-carboxymuconolactone decarboxylase domain/alkylhydroperoxidase AhpD family core domain protein.

Regulon: Nfa21130 regulon
Biological process: Metabolite transport
Regulator family: GntR/MocR
Regulator locus tag: RER_05310
Regulog: Nfa21130 - Nocardiaceae
